4-methylumbelliferyl 6-azido-6-deoxy-beta-D-galactoside degradation locus of uncultured bacterium (PUL0123)

Experimentally studied polysaccharide utilization locus (dbCAN-PUL).
Substrate: 4-methylumbelliferyl 6-azido-6-deoxy-beta-D-galactoside
Direction: degradation
Organism: uncultured bacterium
Genome: MH106010.1 , 59-36574
Loci: FOS62_41_C11_0 
Evidence: fosmid library screen
PMID: 31164449
CAZyme families: GH63,CBM67|GH78
Paper: High-Throughput Recovery and Characterization of Metagenome-Derived Glycoside Hydrolase-Containing Clones as a Resource for Biocatalyst Development. 31164449, mSystems. 2019 Jun 4;4(4):e00082-19. doi: 10.1128/mSystems.00082-19.

Functional metagenomics is a powerful tool for both the discovery and development of biocatalysts. This study presents the high-throughput functional screening of 22 large-insert fosmid libraries containing over 300,000 clones sourced from natural and engineered ecosystems, characterization of active clones, and a demonstration of the utility of recovered genes or gene cassettes in the development of novel biocatalysts. Screening was performed in a 384-well-plate format with the fluorogenic substrate 4-methylumbelliferyl cellobioside, which releases a fluorescent molecule when cleaved by beta-glucosidases or cellulases. The resulting set of 164 active clones was subsequently interrogated for substrate preference, reaction mechanism, thermal stability, and optimal pH. The environmental DNA harbored within each active clone was sequenced, and functional annotation revealed a cornucopia of carbohydrate-degrading enzymes. Evaluation of genomic-context information revealed both synteny and polymer-targeting loci within a number of sequenced clones. The utility of these fosmids was then demonstrated by identifying clones encoding activity on an unnatural glycoside (4-methylumbelliferyl 6-azido-6-deoxy-beta-d-galactoside) and transforming one of the identified enzymes into a glycosynthase capable of forming taggable disaccharides.IMPORTANCE The generation of new biocatalysts for plant biomass degradation and glycan synthesis has typically relied on the characterization and investigation of one or a few enzymes at a time. By coupling functional metagenomic screening and high-throughput functional characterization, we can progress beyond the current scale of catalyst discovery and provide rapid annotation of catalyst function. By functionally screening environmental DNA from many diverse sources, we have generated a suite of active glycoside hydrolase-containing clones and demonstrated their reaction parameters. We then demonstrated the utility of this collection through the generation of a new catalyst for the formation of azido-modified glycans. Further interrogation of this collection of clones will expand our biocatalytic toolbox, with potential application to biomass deconstruction and synthesis of glycans.

Genes in order:

59 - 520 (-): CDS
842 - 1501 (+): TC: gnl|TC-DB|P54176|1.C.113.1.1
1575 - 1910 (+): other
1990 - 3147 (-): other
3226 - 5289 (-): other
5371 - 6891 (-): other
6983 - 8866 (-): other
8900 - 10744 (-): other
10744 - 13458 (-): other
13708 - 14148 (-): other
14258 - 15238 (+): TC: gnl|TC-DB|P73329|3.A.1.141.1
15225 - 15470 (+): other
15416 - 16024 (+): other
16026 - 16814 (+): other
16848 - 18542 (-): CAZyme: GH63
18602 - 19435 (-): TC: gnl|TC-DB|A5LBQ4|3.A.1.1.47
19448 - 20335 (-): other
20401 - 21732 (-): other
21809 - 22831 (-): TF: DBD-Pfam|LacI,DBD-SUPERFAMILY|0036955
23605 - 24504 (+): other
24467 - 24688 (+): other
24685 - 24924 (+): other
24921 - 25838 (-): other
25869 - 26195 (+): other
26597 - 26689 (+): other
26739 - 27170 (+): other
27261 - 29006 (+): TC: gnl|TC-DB|D4ZZR3|9.B.34.1.3
29195 - 29587 (-): other
29624 - 29872 (-): other
30240 - 32741 (-): CAZyme: CBM67|GH78
32750 - 32992 (-): other
33008 - 34336 (-): TC: gnl|TC-DB|Q9UEF7|8.A.49.1.1
34426 - 34614 (-): CDS
34634 - 35020 (+): CDS
35013 - 35186 (+): CDS
35398 - 35685 (+): TF: DBD-Pfam|HTH_3,DBD-SUPERFAMILY|0043707
35663 - 36574 (+): CDS